Pathway figure: Proposed mechanisms by which dietary polyphenols inhibit EMT and cancer metastasis
Paper: Polyphenolic Nutrients in Cancer Chemoprevention and Metastasis: Role of the Epithelial-to-Mesenchymal (EMT) Pathway. Haneen Amawi, et al. Nutrients. 2017 Aug;9(8):911. PMC5579704, Figure 3
Automatic matches of the figure's words to Homo sapiens gene names (unchecked): HGF, EGF, CDH1, PTCH1, SMO, CTNNB1, GLI1

Caption: Proposed mechanisms by which dietary polyphenols inhibit EMT and cancer metastasis. The most important extracellular signals are shown, and these promote the epithelial to mesenchymal transition by binding to individual membrane receptors, eventually activating specific EMT-inducing transcription factors (snail, Zeb, and/or twist). The effect of the polyphenols on specific proteins in the signaling pathways at different levels remains to be elucidated. TGF-β: transforming growth factor β; EGF: epidermal growth factor; HGF: hepatocyte growth factor; FGF: fibroblast growth factor; PTCH1: Patched 1; SMO: smoothened; WNT: glycoprotein family; TNF-α: Tumor necrosis factor-α; NF-κB: nuclear factor kappa-light-chain-enhancer of activated B cells; GLI 1: glioma-associated oncogene 1; ERK: extracellular regulated protein kinases; AKT: protein kinase B.
